Proteostasis, impaired leads to Increase, Cell injury/death
Key event relationship 1943, AOP-Wiki
Upstream event: Proteostasis, impaired
Downstream event: Increase, Cell injury/death

Part of:
- Mitochondrial complex inhibition leading to liver injury (AOP 273)